melanoma-associated antigen
KEGG ortholog K24127
Symbol: MAGE

Diseases:
* Bartter syndrome (H00239)

Functional classification:
* KEGG Orthology (KO) > Brite Hierarchies > Protein families: signaling and cellular processes > Domain-containing proteins not elsewhere classified
* Domain-containing proteins not elsewhere classified > Other domain-containing proteins > Others

Genes in model organisms:
* Homo sapiens (human): MAGED2, MAGEC3, MAGEB10, MAGEB16, MAGEB6, MAGEA2B, MAGEB18, MAGEB5, MAGEA1, MAGEA2, MAGEA3, MAGEA4, MAGEA6, MAGEA8, MAGEA9, MAGEA10, MAGEA11, MAGEA12, MAGEB1, MAGEB2, MAGEB3, MAGEB4, MAGEC2, MAGEE1, MAGEF1, MAGEB17, TRO, MAGED4, MAGEA9B, MAGED4B, MAGEC1
* Mus musculus (house mouse): Magee1, Magea4, Magea5, Mageb1, Mageb2, Mageb3, Mageb11, Mageb18, Magea10, Gm4988, Gm5071, Mageb6b1, Mageb4, Tro, Mageb5b, Mageb6b2, Magea9, Mageb16, Mageb5, Magea14, Magea13, Maged2
* Arabidopsis thaliana (thale cress): AT1G34770
* Rattus norvegicus (rat): Tro, Mageb2, Magea10-ps1, Maged2, Magea10, Mageb6l1, Mageb6b1, Mageb11l1, Mageb6, Mageb5, Mageb3, Mageb1, Magea13, Magee1, Mageb18, Mageb4, Mageb16, Magea9, Magea14, Magec2l1, Mageb7, Mageb5l1, Mageb11, Magea4
* Oryza sativa japonica (Japanese rice): 4342414

References:
* Lucas S et al. MAGE-B5, MAGE-B6, MAGE-C2, and MAGE-C3: four new members of the MAGE family with tumor-specific expression.
